iIT341: dUTP Biosynthesis
Organism: Helicobacter pylori 26695
2 reactions and 3 genes.

reaction | equation | compartment | EC | gene rule | PMID
Ribonucleoside-diphosphate reductase (UDP) | Reduced thioredoxin + UDP => DUDP + H2O + Oxidized thioredoxin | cytosol | 1.17.4.1 | HP0680 and nrdF [HP0364] | -
Nucleoside-diphosphate kinase (ATP:dUDP) | ATP + DUDP <=> ADP + DUTP | cytosol | 2.7.4.6 | ndk [HP0198] | -

Genes: ndk, HP0680, nrdF